MFS transporter, MCT family, probable transporter
KEGG ortholog K28815
Symbol: MCH2_3_4
